Pathway: tRNA modification
Organism: Pyrococcus horikoshii (strain ATCC 700860 / DSM 12428 / JCM 9974 / NBRC 100139 / OT-3)

Class: tRNA modification

Member: tRNA-5-methyluridine(54) 2-sulfurtransferase, gene ttuA (PH0300), UniProt O58038, EC 2.8.1.-
  5-methyluridine(54) in tRNA + hydrogen sulfide + ATP = 5-methyl-2-thiouridine(54) in tRNA + AMP + diphosphate [RHEA:55188] PMID:28655838
  Cofactors: [4Fe-4S] cluster, Mg(2+)
  Function: Catalyzes the ATP-dependent 2-thiolation of 5-methyluridine residue at position 54 in the T loop of tRNAs, leading to 5-methyl-2-thiouridine (m(5)s(2)U or s(2)T) (PubMed:28655838). This modification allows thermal stabilization of tRNAs in thermophilic microorganisms, and is required for cell growth at high temperatures (By similarity). Can use free sulfide as sulfur source in vitro, which may be also the sulfur source in vivo (PubMed:28655838).
  Evidence for the pathway: experimental (PMID:28655838)
